Category: Kunitz-type Serine Protease Inhibitor (HAI)
Organism: Homo sapiens
Source: TCDB, family

Members (2):
SPINT1, SPINT2